MetaCyc pathway: phenylpropanoid biosynthesis

19 reactions in ModelSEED biochemistry, ordered through shared intermediates.

1. rxn01182 | 4-Coumarate:CoA ligase (AMP-forming) | ATP + CoA + 4-Coumarate <=> PPi + AMP + 4-Coumaroyl-CoA | EC 6.2.1.12; dG'0 -2.8 +/- 0.4 kcal/mol (eQuilibrator)
2. rxn01181 | 4-Hydroxycinnamyl aldehyde:NADP+ oxidoreductase (CoA-hydroxycinnamoylating) | NADPH + H+ + 4-Coumaroyl-CoA <=> NADP + CoA + p-Coumaraldehyde | EC 1.2.1.44; dG'0 1.6 +/- 0.4 kcal/mol (eQuilibrator)
3. rxn02814 | 4-coumaryl alcohol:NADP+ oxidoreductase | NADPH + H+ + p-Coumaraldehyde <=> NADP + p-Coumaryl alcohol | EC 1.1.1.195; dG'0 -6.9 +/- 0.3 kcal/mol (eQuilibrator)
4. rxn01887 | coniferyl alcohol:NADP+ oxidoreductase | NADP + Coniferol <=> NADPH + H+ + Ferulaldehyde | EC 1.1.1.194, 1.1.1.195; dG'0 0.8 +/- 0.7 kcal/mol (openTECR)
5. rxn01570 | Coniferyl aldehyde:NADP+ oxidoreductase (CoA-feruloylating) | NADP + CoA + Ferulaldehyde <=> NADPH + H+ + Feruloyl-CoA | EC 1.2.1.44; dG'0 0.0 +/- 0.5 kcal/mol (eQuilibrator)
6. rxn03016 | trans-5-O-(4-coumaroyl)-D-quinate,NADPH:oxygen oxidoreductase (3'-hydorxylating) | NADPH + O2 + H+ + p-Coumaroyl quinic acid => H2O + NADP + Chlorogenate | EC 1.14.13.36
7. rxn01429 | Caffeoyl-CoA:quinate O-(3,4-dihydroxycinnamoyl)transferase | Quinate + Caffeoyl-CoA <=> CoA + Chlorogenate | EC 2.3.1.133, 2.3.1.99, 3.1.2.-
8. rxn05136 | p-coumaroyl-CoA:quinate hydroxycinnamoyltransferase | CoA + p-Coumaroyl quinic acid => 4-Coumaroyl-CoA + Quinate | EC 2.3.1.133
9. rxn01743 | 4-Coumaroyl-CoA:shikimate O-(hydroxycinnamoyl)transferase | 4-Coumaroyl-CoA + Shikimate <=> CoA + 4-Coumaroylshikimate | EC 2.3.1.133
10. rxn23801 | RXN-2581.c | NADPH + O2 + H+ + 4-Coumaroylshikimate => H2O + NADP + caffeoylshikimate | EC 1.14.13.36
11. rxn23803 | RXN-2621.c | CoA + caffeoylshikimate <=> Caffeoyl-CoA + Shikimate | EC 3.1.2.-
12. rxn01426 | S-Adenosyl-L-methionine:caffeoyl-CoA 3-O-methyltransferase | S-Adenosyl-L-methionine + Caffeoyl-CoA <=> S-Adenosyl-homocysteine + H+ + Feruloyl-CoA | EC 2.1.1.104
13. rxn42024 | unnamed reaction | CoA => 4-Coumaroyl-CoA + Quinate | EC 2.3.1.133
14. rxn43938 | unnamed reaction | O2 + p-Coumaroyl quinic acid + Reduced flavin <=> H2O + H+ + Chlorogenate + Flavin
15. rxn02758 | Sinapyl alcohol:NADP+ oxidoreductase | NADPH + H+ + Sinapaldehyde <=> NADP + Sinapyl alcohol | EC 1.1.1.195; dG'0 -6.9 +/- 0.3 kcal/mol (eQuilibrator)
16. rxn04426 | R06572 | NADPH + O2 + H+ + Ferulaldehyde => H2O + NADP + 5-Hydroxyconiferaldehyde | EC 1.14.13.-
17. rxn04430 | S-adenosyl-L-methionine:3,4-dihydroxy-trans-cinnamate 3-O-methyltransferase | S-Adenosyl-L-methionine + 5-Hydroxyconiferaldehyde <=> S-Adenosyl-homocysteine + H+ + Sinapaldehyde | EC 2.1.1.68
18. rxn44848 | unnamed reaction | O2 + 4-Coumaroylshikimate + Reduced flavin <=> H2O + H+ + Flavin + caffeoylshikimate
19. rxn45793 | unnamed reaction | O2 + Ferulaldehyde + Reduced flavin <=> H2O + H+ + 5-Hydroxyconiferaldehyde + Flavin

Classes: Lignin Biosynthesis; Cell Structure Biosynthesis; Phenylpropanoid Derivative Biosynthesis; Secondary Metabolite Biosynthesis

Contained in: Secondary Cell Wall; Plant Cell Structures

Contains: chlorogenic acid biosynthesis I; chlorogenic acid biosynthesis II